Pathway figure: In plexiform neurofibromas and MPNSTs, neurofibromin loss deregulates multiple proteins from both the classic Ras and R-Ras subfamilies
Paper: The Challenge of Cancer Genomics in Rare Nervous System Neoplasms. Steven L. Carroll. Am J Pathol. 2016 Mar;186(3):464-477. PMC4816695, F1
Text mining of the figure suggests these Mus musculus genes: Rras, ras, Rras2, Nf1

Caption: In plexiform neurofibromas and MPNSTs, neurofibromin loss deregulates multiple proteins from both the classic Ras and R-Ras subfamilies. NF1 stimulates an intrinsic GTPase activity in Ras proteins, causing them to cleave a phosphate from bound GTP and inactivate themselves. Ras is reactivated when guanine nucleotide exchange factors (eg, Sos), which themselves are activated by stimuli such as growth factors, cause Ras to release GDP and bind a new molecule of GTP. Despite their similar regulation, classic Ras and R-Ras proteins have overlapping (proliferation) and distinct (migration, survival) effects. This reflects the ability of different Ras families to differentially activate signaling pathways. Classic Ras proteins activate the Raf/MEK/ERK1/2/RSK and PI3K/Akt/mTORC1/S6K1 pathways, thereby enhancing proliferation and survival. It is known that R-Ras proteins can activate the PI3K pathway as well, but little is known about the cytoplasmic pathways they activate to promote migration. Note that, for the sake of simplicity, the illustration of the PI3K pathway was simplified, and some key regulators of this pathway are not shown (eg, Rheb, TSC1/2). ERK, extracellular signal-related kinase; GEF, guanine nucleotide exchange factor; MEK, mitogen-activated protein ERK kinase; MPNST, malignant peripheral nerve sheath tumor; mTOR, mammalian target of rapamycin; NF1, neurofibromin; PI3K, phosphatidylinositol 3-kinase; RSK, ribosomal S6 kinase.
